Pathway: protein lipoylation via endogenous pathway
Organism: Mannheimia succiniciproducens (strain KCTC 0769BP / MBEL55E)

Class: Protein modification

Sub-pathway: protein N(6)-(lipoyl)lysine from octanoyl-[acyl-carrier-protein]
Step 1 of 2: Octanoyltransferase, gene lipB (MS1827), UniProt Q65RH6, EC 2.3.1.181
  octanoyl-[ACP] + L-lysyl-[protein] = N(6)-octanoyl-L-lysyl-[protein] + holo-[ACP] + H(+) [RHEA:17665]
  Location: Cytoplasm
  Function: Catalyzes the transfer of endogenously produced octanoic acid from octanoyl-acyl-carrier-protein onto the lipoyl domains of lipoate-dependent enzymes. Lipoyl-ACP can also act as a substrate although octanoyl-ACP is likely to be the physiological substrate.
  Evidence for the pathway: by sequence model
Step 2 of 2: Lipoyl synthase, gene lipA (MS1826), UniProt Q65RH7, EC 2.8.1.8
  [[Fe-S] cluster scaffold protein carrying a second [4Fe-4S](2+) cluster] + N(6)-octanoyl-L-lysyl-[protein] + 2 oxidized [2Fe-2S]-[ferredoxin] + 2 S-adenosyl-L-methionine + 4 H(+) = [[Fe-S] cluster scaffold protein] + N(6)-[(R)-dihydrolipoyl]-L-lysyl-[protein] + 4 Fe(3+) + 2 hydrogen sulfide + 2 5'-deoxyadenosine + 2 L-methionine + 2 reduced [2Fe-2S]-[ferredoxin] [RHEA:16585]
  Cofactors: [4Fe-4S] cluster
  Location: Cytoplasm
  Function: Catalyzes the radical-mediated insertion of two sulfur atoms into the C-6 and C-8 positions of the octanoyl moiety bound to the lipoyl domains of lipoate-dependent enzymes, thereby converting the octanoylated domains into lipoylated derivatives.
  Evidence for the pathway: by sequence model
